iEC042_1314: Transport; Inner Membrane
Organism: Escherichia coli 042
9 reactions and 1 gene.

1. Xanthosine transport via proton symport (periplasm) (XTSNt2rpp)
   H+ [periplasm] + Xanthosine [periplasm] <=> H+ [cytosol] + Xanthosine [cytosol]

2. Uridine transport in via proton symport (periplasm) (URIt2pp_copy2)
   H+ [periplasm] + Uridine [periplasm] <=> H+ [cytosol] + Uridine [cytosol]

3. Indole transport via proton symport, irreversible (periplasm) (INDOLEt2pp)
   H+ [cytosol] + Indole [cytosol] => H+ [periplasm] + Indole [periplasm]
   Genes: acrA

4. Cytidine transport in via proton symport (periplasm) (CYTDt2pp_copy2)
   Cytidine [periplasm] + H+ [periplasm] <=> Cytidine [cytosol] + H+ [cytosol]

5. S-methylmethionine permease (periplasm) (MMETt2pp)
   H+ [periplasm] + S-Methyl-L-methionine [periplasm] => H+ [cytosol] + S-Methyl-L-methionine [cytosol]

6. 2-O-alpha-mannosyl-D-glycerate transport via PEP:Pyr PTS (periplasm) (MANGLYCptspp)
   2(alpha-D-Mannosyl)-D-glycerate [periplasm] + Phosphoenolpyruvate [cytosol] => 2(alpha-D-Mannosyl-6-phosphate)-D-glycerate [cytosol] + Pyruvate [cytosol]

7. L-idonate transport via proton symport, reversible (periplasm) (IDONt2rpp), EC 3.6.3
   H+ [periplasm] + L-Idonate [periplasm] <=> H+ [cytosol] + L-Idonate [cytosol]

8. 5-Dehydro-D-gluconate transport via proton symport, reversible (periplasm) (5DGLCNt2rpp)
   5-Dehydro-D-gluconate [periplasm] + H+ [periplasm] <=> 5-Dehydro-D-gluconate [cytosol] + H+ [cytosol]

9. D-allose transport via ABC system (periplasm) (ALLabcpp)
   D-Allose [periplasm] + ATP [cytosol] + H2O [cytosol] => ADP [cytosol] + D-Allose [cytosol] + H+ [cytosol] + Phosphate [cytosol]